tetracycline CMT-3
Homo sapiens, Comparative Toxicogenomics Database, MeSH C117155

Tetracycline CMT-3 results in decreased expression of protein:
- BCL2L1, BIRC5, XIAP (PMID 15688368)
- BCL2 (PMID 16039551)

Tetracycline CMT-3 results in increased expression of protein:
- BAD, BAX, BCL2 (PMID 15688368)

Tetracycline CMT-3 results in increased activity of protein:
- CASP3, CASP9 (PMID 16039551)

Tetracycline CMT-3 results in decreased activity of protein:
- PRKCA, PRKCD (PMID 16134060)

Tetracycline CMT-3 results in decreased secretion of protein:
- TIMP1, TIMP2 (PMID 11857423)

Tetracycline CMT-3 results in decreased phosphorylation of protein:
- AKT1 (PMID 15688368)

Tetracycline CMT-3 results in increased expression of mRNA:
- BAX (PMID 16039551)

Interactions in context:
- [Celecoxib co-treated with tetracycline CMT-3] results in decreased phosphorylation of AKT1 protein (PMID 15688368)
- [tetracycline CMT-3 co-treated with Celecoxib] results in increased expression of BAX protein (PMID 15688368)
- Celecoxib promotes the reaction [tetracycline CMT-3 results in increased expression of BCL2 protein] (PMID 15688368)
- [Celecoxib co-treated with tetracycline CMT-3] results in decreased expression of BCL2L1 protein (PMID 15688368)
- Celecoxib promotes the reaction [tetracycline CMT-3 results in increased activity of and results in increased expression of CASP3 protein] (PMID 15688368)
- tetracycline CMT-3 promotes the reaction [Celecoxib results in increased activity of and results in increased expression of CASP3 protein] (PMID 15688368)
- tetracycline CMT-3 results in increased activity of and results in increased expression of CASP3 protein (PMID 15688368)
- Celecoxib promotes the reaction [tetracycline CMT-3 results in increased cleavage of and results in increased activity of CASP9 protein] (PMID 15688368)
- tetracycline CMT-3 promotes the reaction [Celecoxib results in increased cleavage of and results in increased activity of CASP9 protein] (PMID 15688368)
- tetracycline CMT-3 results in increased cleavage of and results in increased activity of CASP9 protein (PMID 15688368)
- tetracycline CMT-3 inhibits the reaction [[Tetradecanoylphorbol Acetate co-treated with Calcimycin] results in increased secretion of CXCL8 protein] (PMID 16134060)
- tetracycline CMT-3 results in decreased secretion of and results in decreased activity of MMP2 protein (PMID 11857423)
- Celecoxib promotes the reaction [tetracycline CMT-3 results in increased cleavage of and results in increased expression of PARP1 protein] (PMID 15688368)
- tetracycline CMT-3 promotes the reaction [Celecoxib results in increased cleavage of and results in increased expression of PARP1 protein] (PMID 15688368)
- tetracycline CMT-3 results in increased cleavage of and results in increased expression of PARP1 protein (PMID 15688368)
- tetracycline CMT-3 inhibits the reaction [[Tetradecanoylphorbol Acetate co-treated with Calcimycin] results in increased expression of TNF mRNA] (PMID 16134060)
- tetracycline CMT-3 inhibits the reaction [[Tetradecanoylphorbol Acetate co-treated with Calcimycin] results in increased secretion of TNF protein] (PMID 16134060)

Effects on cell and tissue processes:
- tetracycline CMT-3 results in increased apoptotic DNA fragmentation, in U937 Cells (PMID 9972138)
- Celecoxib promotes the reaction [tetracycline CMT-3 results in increased apoptotic process], in Prostate, Cell Line, Tumor (PMID 15688368)
- tetracycline CMT-3 promotes the reaction [Celecoxib results in increased apoptotic process], in Prostate, Cell Line, Tumor (PMID 15688368)
- tetracycline CMT-3 results in increased apoptotic process, in Prostate, Cell Line, Tumor (PMID 15688368)
- tetracycline CMT-3 results in increased apoptotic process, in U937 Cells (PMID 9972138)
- tetracycline CMT-3 results in decreased cell cycle, in Prostate, Cell Line, Tumor (PMID 15688368)
- [Celecoxib co-treated with tetracycline CMT-3] results in decreased cell population proliferation (PMID 15688368)
- Celecoxib promotes the reaction [tetracycline CMT-3 results in decreased cell population proliferation], in Prostate, Cell Line, Tumor (PMID 15688368)
- tetracycline CMT-3 promotes the reaction [Celecoxib results in decreased cell population proliferation], in Prostate, Cell Line, Tumor (PMID 15688368)
- tetracycline CMT-3 results in decreased cell population proliferation, in Prostate, Cell Line, Tumor (PMID 15688368)
- tetracycline CMT-3 results in decreased cell population proliferation (PMID 15688368)
